# Importin complex, Snurportin variant
Organism: Mus musculus
Complex Portal accession: CPX-1111
Also called: Snurportin complex; Importin complex, SNUPN variant
Assembly: Heterodimer

A nuclear import complex that functions as a nuclear import receptor and specifically imports m3G-capped U snRNAs. Docking of the importin/substrate complex to the nuclear pore complex (NPC) is mediated by Kpnb1. Kpnb1 binds to nucleoporin FxFG repeats and the complex is subsequently translocated through the pore by an energy requiring, Ran-dependent mechanism. At the nucleoplasmic side of the NPC, Ran-GTP (P62827) binds to Kpnb1, the three components separate and Snupn and Kpnb1 are re-exported from the nucleus to the cytoplasm where GTP is hydrolysed. The directionality of nuclear import is thought to be conferred by an asymmetric distribution of the GTP- and GDP-bound forms of Ran between the cytoplasm and nucleus.

Properties: Snupn binds the m3G‐cap nuclear localisation signal (NLS) of U snRNPs via its c-terminus.

Gene Ontology: RNA trimethylguanosine cap binding (GO:0000341); RNA import into nucleus (GO:0006404); nucleoplasm (GO:0005654); cytosol (GO:0005829); nuclear import signal receptor activity (GO:0061608); NLS-dependent protein nuclear import complex (GO:0042564)

Components:
1. Kpnb1 (Importin subunit beta-1, UniProt P70168), 1 copy
2. Snupn (Snurportin-1, UniProt Q80W37), 1 copy

Evidence: biological system reconstruction evidence based on orthology evidence used in manual assertion (ECO:0005544)
References: PMID 26173234, PMID 9670026, PMID 18187419